Reaction: NADH + H(+) + Phellandral = (1S,2R,4S)-neodihydrocarveol + NAD(+)
Mass and charge balanced.
Compounds:
- NADH (MNXM10; chebi:57945), C21H27N7O14P2, charge -2, SMILES NC(=O)C1=CN([C@@H]2O[C@H](COP(=O)([O-])OP(=O)([O-])OC[C@H]3O[C@@H](N4C=NC5=C4N=CN=C5N)[C@H](O)[C@@H]3O)[C@@H](O)[C@H]2O)C=CC1
- H(+) (MNXM1; mnx:PROTON), H, charge 1, SMILES [H+]
- Phellandral (MNXM74856; chebi:167401), C10H16O, charge 0, SMILES CC(C)C1CC=C(C=O)CC1
- (1S,2R,4S)-neodihydrocarveol (MNXM4906; chebi:158), C10H18O, charge 0, SMILES C=C(C)[C@H]1CC[C@H](C)[C@H](O)C1
- NAD(+) (MNXM8; chebi:57540), C21H26N7O14P2, charge -1, SMILES NC(=O)C1=CC=C[N+]([C@@H]2O[C@H](COP(=O)([O-])OP(=O)([O-])OC[C@H]3O[C@@H](N4C=NC5=C4N=CN=C5N)[C@H](O)[C@@H]3O)[C@@H](O)[C@H]2O)=C1

The same reaction in each source database:
- ModelSEED: NAD + (1S,2R,4S)-Neo-dihydrocarveol = NADH + H+ + 4-isopropylcyclohexenecarbaldehyde

Names: alcohol dehydrogenase [NAD(P)+]; ALCOHOL-DEHYDROGENASE-NADP+-RXN.c.metaexp.CPD-10034_CPD-12467_NAD_NADH; alcohol dehydrogenase [NAD(P)]; alcohol:NAD(P)+ oxidoreductase; aldehyde reductase (NADPH/NADH); retinal reductase; alcohol dehydrogenase [NAD(P)(+)]
EC numbers: 1.1.1.71 (alcohol dehydrogenase [NAD(P)(+)])
Source identifiers: ModelSEED rxn35823
MetaNetX MNXR181159
